Pathway figure: Regulation of lateral root development by ABA in Arabidopsis and Medicago
Paper: Abscisic Acid: Hidden Architect of Root System Structure. Jeanne M. Harris. Plants (Basel). 2015 Sep;4(3):548-572. PMC4844405, F1
Possible Homo sapiens genes, matched automatically to the figure's text: ABI1, ABI2, ABI3, LATD, GIPC1, DUOXA1, CRPPA, KCNMB1, KRT81, KRT86, SCN5A, PEG10, HMHB1

Caption: Regulation of lateral root development by ABA in Arabidopsis and Medicago. Key control points common to both species are initiation and meristem activation. Emergence from the primary root is an additional control point in Medicago. ABA stimulates initiation in both Arabidopsis and Medicago [,], but high concentrations of ABA inhibit it []. Salt stress inhibits lateral root emergence by stimulating ABA signaling, which induces expression of HB1, which in turn represses LBD1, required for emergence []. Lower levels of ABA stimulate lateral root emergence, but it is not known what functions downstream of ABA in this process []. Meristem activation is a key control point in both species, with systemic nitrate signaling via the classic ABA biosynthetic pathway in Arabidopsis and requiring ABI4 and ABI5, but not other ABA signaling genes []. ABA treatment in the absence of an environmental nitrate signal also regulates meristem activation, but does not require activity of any of the known ABA signaling genes []. In M. truncatula, this step requires activity of the MtLATD/NIP (MtNPF1.7) gene [,]. ABA treatment can bypass the requirement for MtLATD/NIP, inducing meristem activation in the absence of gene function []. Elongation of the lateral root subsequent to meristem activation is regulated by localized nitrate in Arabidopsis and can be repressed by ABA signaling [].
